Adefovir dipivoxil (USAN)
KEGG drug D01655
Also called: Adefovir pivoxil (JAN); Hepsera (TN)

Properties
  Formula: C20H32N5O8P
  Exact mass: 501.1989
  Mol weight: 501.47

Efficacy
  Antiviral, Reverse transcriptase inhibitor

Diseases
  Hepatitis B

Targets
  HBV reverse transcriptase

Pathways of the targets
  Viral genome structure (ko03230)
  Viral replication (ko03240)
  Hepatitis B (ko05161)

Class
  Antiviral
  DG01890  Nucleoside reverse transcriptase inhibitor (NRTI)

Classification
  Anatomical Therapeutic Chemical (ATC) classification > J ANTIINFECTIVES FOR SYSTEMIC USE > J05 ANTIVIRALS FOR SYSTEMIC USE > J05A DIRECT ACTING ANTIVIRALS > J05AF Nucleoside and nucleotide reverse transcriptase inhibitors > J05AF08 Adefovir dipivoxil
  USP drug classification > Antivirals > Anti-hepatitis B (HBV) Agents > Adefovir
  Drug groups > Antiviral > DG01890  Nucleoside reverse transcriptase inhibitor (NRTI) > DG01224  Adefovir
  Antimicrobials > Antivirals > Genome replication inhibitor > HBV reverse transcriptase inhibitor
  New drug approvals in the USA [br08319.html] > New molecular entities and new therapeutic biological products
  New drug approvals in Europe [br08329.html] > European public assessment reports (EPAR) authorised medicine
  New drug approvals in Japan [br08318.html] > Drugs with new active ingredients
  New drug approvals in the USA, Europe and Japan [br08328.html] > Approval dates by FDA, EMA and PMDA
  Prodrugs [br08324.html]

Comment
  Active form of prodrug: Adefovir
  ATC code: J05AF08
  Chemical structure group: DG01224
  Product (DG01224): D01655<US>

Cross-references
  CAS: 142340-99-6
  PubChem: 7848718
  ChEBI: 31175
  LigandBox: D01655
  J-GLOBAL: J592.477D
